# PR:O60285

Organism: Homo sapiens
Source: iPTMnet

Substrates (phosphorylation sites) (1):
- TP53 (tumor protein p53): S15 (PRO); S392 (PRO); PMID 21317932
